fbxl14b (ZFIN:ZDB-GENE-030131-3556)
Organism: Danio rerio
Type: Gene Ontology causal activity model

Annotated activities:
- fbxl14b acts causally upstream of or within protein ubiquitination [PMID 11976951]
- fbxl14b has ubiquitin-protein transferase activity [PMID 11976951]
Other statements:
- fbxl14b (part of SCF ubiquitin ligase complex) [PMID 11976951]